MNXR207096: reaction in the MetaNetX namespace

Reaction: L-leucine (MNXM1106761) + H(+) (MNXM1) + acetate (MNXM26) = N-acetyl-leucine (MNXM1369366) + H2O (WATER)
Mass and charge balanced.
Compounds:
- L-leucine (MNXM1106761; chebi:57427), C6H13NO2, charge 0, SMILES CC(C)C[C@H]([NH3+])C(=O)[O-]
- H(+) (MNXM1; mnx:PROTON), H, charge 1, SMILES [H+]
- acetate (MNXM26; chebi:30089), C2H3O2, charge -1, SMILES CC(=O)[O-]
- N-acetyl-leucine (MNXM1369366; chebi:166830), C8H15NO3, charge 0, SMILES CC(=O)NC(CC(C)C)C(=O)O
- H2O (WATER; mnx:WATER), H2O, charge 0, SMILES [H]O[H]

The same reaction in each source database:
- VMH acleua: Water + N-Acetylleucine => Acetate + L-leucine
